Pathway: LPS lipid A biosynthesis
Organism: Shewanella sediminis (strain HAW-EB3)

Class: Bacterial outer membrane biogenesis

Member: Bifunctional protein GlmU, gene glmU (Ssed_4484), UniProt A8G1W3, EC 2.7.7.23, 2.3.1.157
  alpha-D-glucosamine 1-phosphate + acetyl-CoA = N-acetyl-alpha-D-glucosamine 1-phosphate + CoA + H(+) [RHEA:13725]
  N-acetyl-alpha-D-glucosamine 1-phosphate + UTP + H(+) = UDP-N-acetyl-alpha-D-glucosamine + diphosphate [RHEA:13509]
  Cofactors: Mg(2+)
  Location: Cytoplasm
  Function: Catalyzes the last two sequential reactions in the de novo biosynthetic pathway for UDP-N-acetylglucosamine (UDP-GlcNAc). The C-terminal domain catalyzes the transfer of acetyl group from acetyl coenzyme A to glucosamine-1-phosphate (GlcN-1-P) to produce N-acetylglucosamine-1-phosphate (GlcNAc-1-P), which is converted into UDP-GlcNAc by the transfer of uridine 5-monophosphate (from uridine 5-triphosphate), a reaction catalyzed by the N-terminal domain.
  Evidence for the pathway: by sequence model
Member: Lipid-A-disaccharide synthase, gene lpxB (Ssed_3148), UniProt A8FY29, EC 2.4.1.182
  a lipid X + a UDP-2-N,3-O-bis[(3R)-3-hydroxyacyl]-alpha-D-glucosamine = a lipid A disaccharide + UDP + H(+) [RHEA:67828]
  Evidence for the pathway: by sequence model
